1-acyl-sn-glycero-3-phosphoglycerol (n-C14:0) (cpd26429) in ModelSEED biochemistry

formula C20H40O9P, charge -1, mass 456.0; SMILES CCCCCCCCCCCCCC(=O)OC[C@@H](O)COP(=O)([O-])OC[C@@H](O)CO; InChIKey LUTDZDAPSDZVAL-RBUKOAKNSA-M

Synonyms: (2S)-2,3-dihydroxypropyl (2R)-2-hydroxy-3-(tetradecanoyloxy)propyl phosphate; 1-myristoyl-sn-glycero-3-phospho-(1'-sn-glycerol)(1-); 1-tetradecanoyl-sn-glycero-3-phospho-(1'-sn-glycerol); PG(14:0/0:0)

MetaCyc CPD0-2143; ChEBI 72826

Consumed in:
- Palmitoyl-CoA + 1-acyl-sn-glycero-3-phosphoglycerol (n-C14:0) <=> CoA + 1-tetradecanoyl-2-hexadecanoyl-sn-glycero-3-phospho-(1'-sn-glycerol) (rxn50430)
- Oleoyl-CoA + 1-acyl-sn-glycero-3-phosphoglycerol (n-C14:0) <=> CoA + 1-tetradecanoyl-2-(9Z-octadecenoyl)-sn-glycero-3-phospho-(1'-sn-glycerol) (rxn50694)